Caption: a Organization of the anisomycin biosynthesis operon and impact of SsoPox W263I on the anisomycin biosynthetic pathway. In operon representation, arrows indicate the direction of transcription. Pathway and nomenclature are from Zheng et al. Proteins (dashed line boxes) and metabolites (full-line boxes) normalized scaled intensities (NSI) are represented as the mean and standard deviations (metabolomic: n = 3 biological replicates, proteomic: n = 8, 4 biological replicates × 2 technical replicates). *P value <0.05, **P value <0.01, ***P value <0.001 according to Student’s t test. FC fold change. b Correlation multi-omics network of the protein AniQ (square) and metabolites (hexagons) involved in the production of anisomycin. Metabolites significantly impacted by SsoPox W263I are positively (green) or negatively (red) connected with AniQ.
Paper: Disrupting quorum sensing alters social interactions in Chromobacterium violaceum. Sonia Mion, et al. NPJ Biofilms Microbiomes. 2021;7:40. PMC8062528, F7
Pathway figure: Impact of SsoPox W263I on anisomycin biosynthesis in C. violaceum
